Reaction: 1,2-Diacyl-sn-glycerol(16:0/16:1(9Z)) (MNXM1091511) + Phosphatidylethanolamine(20:5(5Z,8Z,11Z,14Z,17Z)/16:0) (MNXM1093900) = 1-20:5(5Z,8Z,11Z,14Z,17Z)-2-lysophosphatidylethanolamine (MNXM1091657) + Triacylglycerol (16:0/16:1(9Z)/16:0) (MNXM1094176)
Not balanced or not checked.
Compounds:
- 1,2-Diacyl-sn-glycerol(16:0/16:1(9Z)) (MNXM1091511; biggM:12dgr1601619Z)
- Phosphatidylethanolamine(20:5(5Z,8Z,11Z,14Z,17Z)/16:0) (MNXM1093900; biggM:pe205n3160)
- 1-20:5(5Z,8Z,11Z,14Z,17Z)-2-lysophosphatidylethanolamine (MNXM1091657; biggM:1agpe205)
- Triacylglycerol (16:0/16:1(9Z)/16:0) (MNXM1094176; biggM:tag1601619Z160)

The same reaction in each source database:
- BiGG: 1-20:5(5Z,8Z,11Z,14Z,17Z)-2-lysophosphatidylethanolamine + Triacylglycerol (16:0/16:1(9Z)/16:0) = 1,2-Diacyl-sn-glycerol(16:0/16:1(9Z)) + Phosphatidylethanolamine(20:5(5Z,8Z,11Z,14Z,17Z)/16:0)

Names: Phospholipid: diacylglycerol acyltransferase (16:0/16:1(9Z)/16:0)

Source identifiers: BiGG PLDAGAT_PALM_HDE_PALM_PE_14_c
MetaNetX MNXR162024
